Organism: Pseudomonas aeruginosa PAO1
Source: PAMDB

## Proteins
probable acetyl-coa synthetase (PA3568)

## Metabolites
ATP; acetate; coenzyme+A; phosphate; acetyl-CoA; ADP

Pathway: acetate formation from acetyl-CoA II (PWY-5535)